Dibutyl phthalate
KEGG compound C14214
Also called: Di-n-butyl phthalate; Dibutyl 1,2-benzenedicarboxylate

[Properties]
  Formula: C16H22O4
  Exact mass: 278.1518
  Mol weight: 278.34

[Classification]
  Endocrine disrupting compounds > Plasticizers and plastics > Phthalates
  Pesticides > Obsolete pesticides > Others > Insect repellents
  Anatomical Therapeutic Chemical (ATC) classification > P ANTIPARASITIC PRODUCTS, INSECTICIDES AND REPELLENTS > P03 ECTOPARASITICIDES, INCL. SCABICIDES, INSECTICIDES AND REPELLENTS > P03B INSECTICIDES AND REPELLENTS > P03BX Other insecticides and repellents > P03BX03 Dibutylphthalate

[Comment]
  ATC code: P03BX03

[Cross-references]
  CAS: 84-74-2
  PubChem: 7847024
  PDB-CCD: DB7[PDBj]
  NIKKAJI: J3.882B
